GTF3C6 (general transcription factor IIIC, polypeptide 6, alpha 35kDa)
Signalling relations curated in SPIKE. Organism: Homo sapiens.

Upstream: MYC activates (+) GTF3C6 by transcription regulation. MYC putative target genes [Zeller 2006, PMID 17093053]